Ortholog: S-adenosylmethionine decarboxylase
KEGG ortholog K01611
Symbol: speD, AMD1
EC: 4.1.1.50

Reactions catalysed:
* S-Adenosyl-L-methionine + H+ <=> S-Adenosylmethioninamine + CO2 (R00178)

Pathways:
* Cysteine and methionine metabolism (map00270)
* Arginine and proline metabolism (map00330)
* Metabolic pathways (map01100)
* Biosynthesis of secondary metabolites (map01110)

Modules:
* Methionine salvage pathway (M00034)
* Polyamine biosynthesis, arginine => agmatine => putrescine => spermidine (M00133)

Functional classification:
* Enzymes > 4. Lyases > 4.1  Carbon-carbon lyases > 4.1.1  Carboxy-lyases > 4.1.1.50  adenosylmethionine decarboxylase

Genes in model organisms:
* Homo sapiens (human): AMD1
* Mus musculus (house mouse): Amd2, Amd1
* Drosophila melanogaster (fruit fly): SamDC
* Caenorhabditis elegans (nematode): smd-1
* Saccharomyces cerevisiae (budding yeast): SPE2
* Arabidopsis thaliana (thale cress): SAMDC, AT3G25570, AT5G15950, BUD2
* Escherichia coli K-12 MG1655: speD
* Bacillus subtilis subsp. subtilis 168: speD
* Rattus norvegicus (rat): Amd1
* Danio rerio (zebrafish): amd1
* Schizosaccharomyces pombe (fission yeast): spe2
* Oryza sativa japonica (Japanese rice): 107275839, 4329955, AdoMetDC, 4347103
* Pseudomonas aeruginosa PAO1: speD, PA4773

Cross-references:
* COG: COG1586
* GO: 0004014

References:
* Ge C et al. BUD2, encoding an S-adenosylmethionine decarboxylase, is required for Arabidopsis growth and development. Cell Res 16:446-56 (2006) doi:10.1038/sj.cr.7310056
